Compound: 5'''-epi-Lividomycin B
KEGG compound C21264

Properties
  Formula: C23H45N5O13
  Exact mass: 599.3014
  Mol weight: 599.63

Reactions
  Paromomycin II <=> 5'''-epi-Lividomycin B (R11287)
  5'''-epi-Lividomycin B <=> Lividomycin B (R11288, EC 5.1.3.-)

Pathways
  Neomycin, kanamycin and gentamicin biosynthesis (map00524)
  Biosynthesis of secondary metabolites (map01110)

Cross-references
  PubChem: 315661363
